S-(1,2-dichlorovinyl)cysteine (part 3 of 20)
Homo sapiens, Comparative Toxicogenomics Database, MeSH C039961

- [S-(1,2-dichlorovinyl)cysteine affects the susceptibility to Lipopolysaccharides] which results in increased expression of C1GALT1C1L mRNA (PMID 35811015)
- [S-(1,2-dichlorovinyl)cysteine affects the susceptibility to Lipopolysaccharides] which results in increased expression of C1ORF116 mRNA (PMID 35811015)
- [S-(1,2-dichlorovinyl)cysteine co-treated with Lipopolysaccharides] results in increased expression of C1ORF116 mRNA (PMID 35811015)
- S-(1,2-dichlorovinyl)cysteine inhibits the reaction [Lipopolysaccharides results in decreased expression of C1ORF220 mRNA] (PMID 35811015)
- S-(1,2-dichlorovinyl)cysteine inhibits the reaction [Lipopolysaccharides results in increased expression of C1QL2 mRNA] (PMID 35811015)
- [S-(1,2-dichlorovinyl)cysteine co-treated with Lipopolysaccharides] results in increased expression of C1QTNF1 mRNA (PMID 35811015)
- S-(1,2-dichlorovinyl)cysteine inhibits the reaction [Lipopolysaccharides results in increased expression of C1QTNF1 mRNA] (PMID 35811015)
- [S-(1,2-dichlorovinyl)cysteine co-treated with Lipopolysaccharides] results in increased expression of C22ORF42 mRNA (PMID 35811015)
- S-(1,2-dichlorovinyl)cysteine inhibits the reaction [Lipopolysaccharides results in increased expression of C2CD4A mRNA] (PMID 35811015)
- [S-(1,2-dichlorovinyl)cysteine co-treated with Lipopolysaccharides] results in increased expression of C2CD4B mRNA (PMID 35811015)
- S-(1,2-dichlorovinyl)cysteine inhibits the reaction [Lipopolysaccharides results in increased expression of C2CD4B mRNA] (PMID 35811015)
- [S-(1,2-dichlorovinyl)cysteine co-treated with Lipopolysaccharides] results in decreased expression of C2CD4C mRNA (PMID 35811015)
- S-(1,2-dichlorovinyl)cysteine inhibits the reaction [Lipopolysaccharides results in increased expression of C2ORF72 mRNA] (PMID 35811015)
- [S-(1,2-dichlorovinyl)cysteine co-treated with Lipopolysaccharides] results in decreased expression of C3AR1 mRNA (PMID 35811015)
- S-(1,2-dichlorovinyl)cysteine inhibits the reaction [Lipopolysaccharides results in increased expression of C3ORF52 mRNA] (PMID 35811015)
- [S-(1,2-dichlorovinyl)cysteine co-treated with Lipopolysaccharides] results in increased expression of C4ORF54 mRNA (PMID 35811015)
- [S-(1,2-dichlorovinyl)cysteine affects the susceptibility to Lipopolysaccharides] which results in increased expression of C5ORF58 mRNA (PMID 35811015)
- [S-(1,2-dichlorovinyl)cysteine co-treated with Lipopolysaccharides] results in increased expression of C5ORF67 mRNA (PMID 35811015)
- [S-(1,2-dichlorovinyl)cysteine affects the susceptibility to Lipopolysaccharides] which results in increased expression of C9ORF152 mRNA (PMID 35811015)
- [S-(1,2-dichlorovinyl)cysteine co-treated with Lipopolysaccharides] results in increased expression of C9ORF152 mRNA (PMID 35811015)
- [S-(1,2-dichlorovinyl)cysteine affects the susceptibility to Lipopolysaccharides] which results in increased expression of CA13 mRNA (PMID 35811015)
- [S-(1,2-dichlorovinyl)cysteine affects the susceptibility to Lipopolysaccharides] which results in increased expression of CA8 mRNA (PMID 35811015)
- [S-(1,2-dichlorovinyl)cysteine co-treated with Lipopolysaccharides] results in increased expression of CA8 mRNA (PMID 35811015)
- [S-(1,2-dichlorovinyl)cysteine affects the susceptibility to Lipopolysaccharides] which results in increased expression of CACFD1 mRNA (PMID 35811015)
- [S-(1,2-dichlorovinyl)cysteine co-treated with Lipopolysaccharides] results in decreased expression of CACFD1 mRNA (PMID 35811015)
- [S-(1,2-dichlorovinyl)cysteine affects the susceptibility to Lipopolysaccharides] which results in increased expression of CACHD1 mRNA (PMID 35811015)
- [S-(1,2-dichlorovinyl)cysteine co-treated with Lipopolysaccharides] results in increased expression of CACHD1 mRNA (PMID 35811015)
- [S-(1,2-dichlorovinyl)cysteine co-treated with Lipopolysaccharides] results in decreased expression of CACNA2D3 mRNA (PMID 35811015)
- [S-(1,2-dichlorovinyl)cysteine co-treated with Lipopolysaccharides] results in decreased expression of CACNB2 mRNA (PMID 35811015)
- [S-(1,2-dichlorovinyl)cysteine affects the susceptibility to Lipopolysaccharides] which results in increased expression of CACNB4 mRNA (PMID 35811015)
- [S-(1,2-dichlorovinyl)cysteine co-treated with Lipopolysaccharides] results in decreased expression of CACNB4 mRNA (PMID 35811015)
- S-(1,2-dichlorovinyl)cysteine inhibits the reaction [Lipopolysaccharides results in increased expression of CACNG4 mRNA] (PMID 35811015)
- [S-(1,2-dichlorovinyl)cysteine affects the susceptibility to Lipopolysaccharides] which results in increased expression of CALHM2 mRNA (PMID 35811015)
- [S-(1,2-dichlorovinyl)cysteine co-treated with Lipopolysaccharides] results in decreased expression of CALHM2 mRNA (PMID 35811015)
- [S-(1,2-dichlorovinyl)cysteine affects the susceptibility to Lipopolysaccharides] which results in increased expression of CALHM5 mRNA (PMID 35811015)
- [S-(1,2-dichlorovinyl)cysteine affects the susceptibility to Lipopolysaccharides] which results in increased expression of CALR4P mRNA (PMID 35811015)
- [S-(1,2-dichlorovinyl)cysteine co-treated with Lipopolysaccharides] results in increased expression of CALR4P mRNA (PMID 35811015)
- [S-(1,2-dichlorovinyl)cysteine co-treated with Lipopolysaccharides] results in increased expression of CALY mRNA (PMID 35811015)
- [S-(1,2-dichlorovinyl)cysteine co-treated with Lipopolysaccharides] results in decreased expression of CAMK1 mRNA (PMID 35811015)
- [S-(1,2-dichlorovinyl)cysteine affects the susceptibility to Lipopolysaccharides] which results in increased expression of CAMK1G mRNA (PMID 35811015)
- [S-(1,2-dichlorovinyl)cysteine affects the susceptibility to Lipopolysaccharides] which results in increased expression of CAMK2G mRNA (PMID 35811015)
- [S-(1,2-dichlorovinyl)cysteine co-treated with Lipopolysaccharides] results in decreased expression of CAMK2G mRNA (PMID 35811015)
- [S-(1,2-dichlorovinyl)cysteine affects the susceptibility to Lipopolysaccharides] which results in increased expression of CAMK2N1 mRNA (PMID 35811015)
- [S-(1,2-dichlorovinyl)cysteine co-treated with Lipopolysaccharides] results in decreased expression of CAMK2N1 mRNA (PMID 35811015)
- [S-(1,2-dichlorovinyl)cysteine affects the susceptibility to Lipopolysaccharides] which results in increased expression of CAMK4 mRNA (PMID 35811015)
- [S-(1,2-dichlorovinyl)cysteine affects the susceptibility to Lipopolysaccharides] which results in increased expression of CAMSAP3 mRNA (PMID 35811015)
- [S-(1,2-dichlorovinyl)cysteine co-treated with Lipopolysaccharides] results in decreased expression of CAMSAP3 mRNA (PMID 35811015)
- S-(1,2-dichlorovinyl)cysteine inhibits the reaction [Lipopolysaccharides results in decreased expression of CAPN5 mRNA] (PMID 35811015)
- [S-(1,2-dichlorovinyl)cysteine affects the susceptibility to Lipopolysaccharides] which results in increased expression of CAPN9 mRNA (PMID 35811015)
- [S-(1,2-dichlorovinyl)cysteine co-treated with Lipopolysaccharides] results in increased expression of CAPN9 mRNA (PMID 35811015)
- [S-(1,2-dichlorovinyl)cysteine affects the susceptibility to Lipopolysaccharides] which results in increased expression of CAPRIN2 mRNA (PMID 35811015)
- [S-(1,2-dichlorovinyl)cysteine co-treated with Lipopolysaccharides] results in decreased expression of CAPRIN2 mRNA (PMID 35811015)
- [S-(1,2-dichlorovinyl)cysteine affects the susceptibility to Lipopolysaccharides] which results in increased expression of CAPS2 mRNA (PMID 35811015)
- S-(1,2-dichlorovinyl)cysteine inhibits the reaction [Lipopolysaccharides results in increased expression of CAPSL mRNA] (PMID 35811015)
- [S-(1,2-dichlorovinyl)cysteine affects the susceptibility to Lipopolysaccharides] which results in increased expression of CARD10 mRNA (PMID 35811015)
- [S-(1,2-dichlorovinyl)cysteine co-treated with Lipopolysaccharides] results in decreased expression of CARD11 mRNA (PMID 35811015)
- [S-(1,2-dichlorovinyl)cysteine affects the susceptibility to Lipopolysaccharides] which results in increased expression of CARNS1 mRNA (PMID 35811015)
- [S-(1,2-dichlorovinyl)cysteine co-treated with Lipopolysaccharides] results in decreased expression of CARNS1 mRNA (PMID 35811015)
- [S-(1,2-dichlorovinyl)cysteine affects the susceptibility to Lipopolysaccharides] which results in increased expression of CARS1P2 mRNA (PMID 35811015)
- [S-(1,2-dichlorovinyl)cysteine co-treated with Lipopolysaccharides] results in decreased expression of CARS1P2 mRNA (PMID 35811015)
- [S-(1,2-dichlorovinyl)cysteine affects the susceptibility to Lipopolysaccharides] which results in increased expression of CASC15 mRNA (PMID 35811015)
- [S-(1,2-dichlorovinyl)cysteine affects the susceptibility to Lipopolysaccharides] which results in increased expression of CASC19 mRNA (PMID 35811015)
- [S-(1,2-dichlorovinyl)cysteine affects the susceptibility to Lipopolysaccharides] which results in increased expression of CASC2 mRNA (PMID 35811015)
- alpha-Tocopherol inhibits the reaction [S-(1,2-dichlorovinyl)cysteine results in increased activity of CASP3 protein] (PMID 29129777)
- [S-(1,2-dichlorovinyl)cysteine affects the susceptibility to Lipopolysaccharides] which results in increased expression of CASP5 mRNA (PMID 35811015)
- [S-(1,2-dichlorovinyl)cysteine co-treated with Lipopolysaccharides] results in increased expression of CASP5 mRNA (PMID 35811015)
- alpha-Tocopherol inhibits the reaction [S-(1,2-dichlorovinyl)cysteine results in increased activity of CASP7 protein] (PMID 29129777)
- [S-(1,2-dichlorovinyl)cysteine affects the susceptibility to Lipopolysaccharides] which results in increased expression of CASS4 mRNA (PMID 35811015)
- [S-(1,2-dichlorovinyl)cysteine co-treated with Lipopolysaccharides] results in decreased expression of CASS4 mRNA (PMID 35811015)
- [S-(1,2-dichlorovinyl)cysteine affects the susceptibility to Lipopolysaccharides] which results in increased expression of CAV1 mRNA (PMID 35811015)
- [S-(1,2-dichlorovinyl)cysteine co-treated with Lipopolysaccharides] results in decreased expression of CAV1 mRNA (PMID 35811015)
- [S-(1,2-dichlorovinyl)cysteine affects the susceptibility to Lipopolysaccharides] which results in increased expression of CAV2 mRNA (PMID 35811015)
- [S-(1,2-dichlorovinyl)cysteine affects the susceptibility to Lipopolysaccharides] which results in increased expression of CAVIN1 mRNA (PMID 35811015)
- [S-(1,2-dichlorovinyl)cysteine co-treated with Lipopolysaccharides] results in decreased expression of CAVIN2 mRNA (PMID 35811015)
- [S-(1,2-dichlorovinyl)cysteine co-treated with Lipopolysaccharides] results in decreased expression of CAVIN3 mRNA (PMID 35811015)
- [S-(1,2-dichlorovinyl)cysteine affects the susceptibility to Lipopolysaccharides] which results in increased expression of CBFA2T3 mRNA (PMID 35811015)
- [S-(1,2-dichlorovinyl)cysteine co-treated with Lipopolysaccharides] results in decreased expression of CBFA2T3 mRNA (PMID 35811015)
- [S-(1,2-dichlorovinyl)cysteine co-treated with Lipopolysaccharides] results in increased expression of CBR3 mRNA (PMID 35811015)
- [S-(1,2-dichlorovinyl)cysteine affects the susceptibility to Lipopolysaccharides] which results in increased expression of CBX8 mRNA (PMID 35811015)
- [S-(1,2-dichlorovinyl)cysteine affects the susceptibility to Lipopolysaccharides] which results in increased expression of CBY3 mRNA (PMID 35811015)
- [S-(1,2-dichlorovinyl)cysteine co-treated with Lipopolysaccharides] results in increased expression of CBY3 mRNA (PMID 35811015)
- [S-(1,2-dichlorovinyl)cysteine affects the susceptibility to Lipopolysaccharides] which results in increased expression of CCDC112 mRNA (PMID 35811015)
- [S-(1,2-dichlorovinyl)cysteine affects the susceptibility to Lipopolysaccharides] which results in increased expression of CCDC121 mRNA (PMID 35811015)
- [S-(1,2-dichlorovinyl)cysteine affects the susceptibility to Lipopolysaccharides] which results in increased expression of CCDC125 mRNA (PMID 35811015)
- [S-(1,2-dichlorovinyl)cysteine affects the susceptibility to Lipopolysaccharides] which results in increased expression of CCDC134 mRNA (PMID 35811015)
- [S-(1,2-dichlorovinyl)cysteine affects the susceptibility to Lipopolysaccharides] which results in increased expression of CCDC141 mRNA (PMID 35811015)
- [S-(1,2-dichlorovinyl)cysteine co-treated with Lipopolysaccharides] results in increased expression of CCDC141 mRNA (PMID 35811015)
- [S-(1,2-dichlorovinyl)cysteine affects the susceptibility to Lipopolysaccharides] which results in increased expression of CCDC146 mRNA (PMID 35811015)
- [S-(1,2-dichlorovinyl)cysteine co-treated with Lipopolysaccharides] results in increased expression of CCDC146 mRNA (PMID 35811015)
- [S-(1,2-dichlorovinyl)cysteine affects the susceptibility to Lipopolysaccharides] which results in increased expression of CCDC170 mRNA (PMID 35811015)
- [S-(1,2-dichlorovinyl)cysteine co-treated with Lipopolysaccharides] results in decreased expression of CCDC170 mRNA (PMID 35811015)
- [S-(1,2-dichlorovinyl)cysteine affects the susceptibility to Lipopolysaccharides] which results in increased expression of CCDC171 mRNA (PMID 35811015)
- [S-(1,2-dichlorovinyl)cysteine co-treated with Lipopolysaccharides] results in decreased expression of CCDC177 mRNA (PMID 35811015)
- [S-(1,2-dichlorovinyl)cysteine affects the susceptibility to Lipopolysaccharides] which results in increased expression of CCDC181 mRNA (PMID 35811015)
- [S-(1,2-dichlorovinyl)cysteine co-treated with Lipopolysaccharides] results in increased expression of CCDC181 mRNA (PMID 35811015)
- S-(1,2-dichlorovinyl)cysteine inhibits the reaction [Lipopolysaccharides results in increased expression of CCDC184 mRNA] (PMID 35811015)
- [S-(1,2-dichlorovinyl)cysteine co-treated with Lipopolysaccharides] results in increased expression of CCDC185 mRNA (PMID 35811015)
- [S-(1,2-dichlorovinyl)cysteine affects the susceptibility to Lipopolysaccharides] which results in increased expression of CCDC190 mRNA (PMID 35811015)
- [S-(1,2-dichlorovinyl)cysteine affects the susceptibility to Lipopolysaccharides] which results in increased expression of CCDC194 mRNA (PMID 35811015)
- [S-(1,2-dichlorovinyl)cysteine affects the susceptibility to Lipopolysaccharides] which results in increased expression of CCDC27 mRNA (PMID 35811015)
- [S-(1,2-dichlorovinyl)cysteine affects the susceptibility to Lipopolysaccharides] which results in increased expression of CCDC3 mRNA (PMID 35811015)
- [S-(1,2-dichlorovinyl)cysteine co-treated with Lipopolysaccharides] results in decreased expression of CCDC3 mRNA (PMID 35811015)
- [S-(1,2-dichlorovinyl)cysteine affects the susceptibility to Lipopolysaccharides] which results in increased expression of CCDC38 mRNA (PMID 35811015)
- [S-(1,2-dichlorovinyl)cysteine co-treated with Lipopolysaccharides] results in increased expression of CCDC38 mRNA (PMID 35811015)
- [S-(1,2-dichlorovinyl)cysteine affects the susceptibility to Lipopolysaccharides] which results in increased expression of CCDC80 mRNA (PMID 35811015)
- [S-(1,2-dichlorovinyl)cysteine co-treated with Lipopolysaccharides] results in increased expression of CCDC80 mRNA (PMID 35811015)
- [S-(1,2-dichlorovinyl)cysteine affects the susceptibility to Lipopolysaccharides] which results in increased expression of CCDC85A mRNA (PMID 35811015)
- [S-(1,2-dichlorovinyl)cysteine co-treated with Lipopolysaccharides] results in increased expression of CCDC85A mRNA (PMID 35811015)
- [S-(1,2-dichlorovinyl)cysteine affects the susceptibility to Lipopolysaccharides] which results in increased expression of CCDC9B mRNA (PMID 35811015)
- [S-(1,2-dichlorovinyl)cysteine co-treated with Lipopolysaccharides] results in increased expression of CCL1 mRNA (PMID 35811015)
- S-(1,2-dichlorovinyl)cysteine inhibits the reaction [Lipopolysaccharides results in increased expression of CCL1 mRNA] (PMID 35811015)
- [S-(1,2-dichlorovinyl)cysteine affects the susceptibility to Lipopolysaccharides] which results in increased expression of CCL14 mRNA (PMID 35811015)
- [S-(1,2-dichlorovinyl)cysteine co-treated with Lipopolysaccharides] results in increased expression of CCL14 mRNA (PMID 35811015)
- [S-(1,2-dichlorovinyl)cysteine affects the susceptibility to Lipopolysaccharides] which results in increased expression of CCL15 mRNA (PMID 35811015)
- [S-(1,2-dichlorovinyl)cysteine co-treated with Lipopolysaccharides] results in increased expression of CCL15 mRNA (PMID 35811015)
- [S-(1,2-dichlorovinyl)cysteine affects the susceptibility to Lipopolysaccharides] which results in increased expression of CCL19 mRNA (PMID 35811015)
- [S-(1,2-dichlorovinyl)cysteine co-treated with Lipopolysaccharides] results in increased expression of CCL19 mRNA (PMID 35811015)
- S-(1,2-dichlorovinyl)cysteine inhibits the reaction [Lipopolysaccharides results in increased expression of CCL2 mRNA] (PMID 35811015)
- [S-(1,2-dichlorovinyl)cysteine affects the susceptibility to Lipopolysaccharides] which results in increased expression of CCL20 mRNA (PMID 35811015)
- [S-(1,2-dichlorovinyl)cysteine co-treated with Lipopolysaccharides] results in increased expression of CCL20 mRNA (PMID 35811015)
- [S-(1,2-dichlorovinyl)cysteine co-treated with Lipopolysaccharides] results in increased expression of CCL22 mRNA (PMID 35811015)
- S-(1,2-dichlorovinyl)cysteine inhibits the reaction [Lipopolysaccharides results in increased expression of CCL22 mRNA] (PMID 35811015)
- [S-(1,2-dichlorovinyl)cysteine co-treated with Lipopolysaccharides] results in increased expression of CCL26 mRNA (PMID 35811015)
- [S-(1,2-dichlorovinyl)cysteine affects the susceptibility to Lipopolysaccharides] which results in increased expression of CCL28 mRNA (PMID 35811015)
- [S-(1,2-dichlorovinyl)cysteine co-treated with Lipopolysaccharides] results in decreased expression of CCL28 mRNA (PMID 35811015)
- [S-(1,2-dichlorovinyl)cysteine affects the susceptibility to Lipopolysaccharides] which results in increased expression of CCL3 mRNA (PMID 35811015)
- [S-(1,2-dichlorovinyl)cysteine co-treated with Lipopolysaccharides] results in increased expression of CCL3 mRNA (PMID 35811015)
- [S-(1,2-dichlorovinyl)cysteine affects the susceptibility to Lipopolysaccharides] which results in increased expression of CCL3L3 mRNA (PMID 35811015)
- [S-(1,2-dichlorovinyl)cysteine co-treated with Lipopolysaccharides] results in increased expression of CCL3L3 mRNA (PMID 35811015)
- [S-(1,2-dichlorovinyl)cysteine affects the susceptibility to Lipopolysaccharides] which results in increased expression of CCL4 mRNA (PMID 35811015)
- [S-(1,2-dichlorovinyl)cysteine co-treated with Lipopolysaccharides] results in increased expression of CCL4 mRNA (PMID 35811015)
- [S-(1,2-dichlorovinyl)cysteine affects the susceptibility to Lipopolysaccharides] which results in increased expression of CCL4L2 mRNA (PMID 35811015)
- [S-(1,2-dichlorovinyl)cysteine co-treated with Lipopolysaccharides] results in increased expression of CCL4L2 mRNA (PMID 35811015)
- [S-(1,2-dichlorovinyl)cysteine affects the susceptibility to Lipopolysaccharides] which results in increased expression of CCL5 mRNA (PMID 35811015)
- [S-(1,2-dichlorovinyl)cysteine co-treated with Lipopolysaccharides] results in increased expression of CCL5 mRNA (PMID 35811015)
- [S-(1,2-dichlorovinyl)cysteine affects the susceptibility to Lipopolysaccharides] which results in increased expression of CCL7 mRNA (PMID 35811015)
- [S-(1,2-dichlorovinyl)cysteine co-treated with Lipopolysaccharides] results in increased expression of CCL8 mRNA (PMID 35811015)
- S-(1,2-dichlorovinyl)cysteine inhibits the reaction [Lipopolysaccharides results in increased expression of CCL8 mRNA] (PMID 35811015)
- [S-(1,2-dichlorovinyl)cysteine affects the susceptibility to Lipopolysaccharides] which results in increased expression of CCM2L mRNA (PMID 35811015)
- [S-(1,2-dichlorovinyl)cysteine co-treated with Lipopolysaccharides] results in increased expression of CCM2L mRNA (PMID 35811015)
- [S-(1,2-dichlorovinyl)cysteine affects the susceptibility to Lipopolysaccharides] which results in increased expression of CCN1 mRNA (PMID 35811015)
- S-(1,2-dichlorovinyl)cysteine inhibits the reaction [Lipopolysaccharides results in increased expression of CCN2 mRNA] (PMID 35811015)
- [S-(1,2-dichlorovinyl)cysteine affects the susceptibility to Lipopolysaccharides] which results in increased expression of CCN4 mRNA (PMID 35811015)
- [S-(1,2-dichlorovinyl)cysteine co-treated with Lipopolysaccharides] results in decreased expression of CCN4 mRNA (PMID 35811015)
- [S-(1,2-dichlorovinyl)cysteine affects the susceptibility to Lipopolysaccharides] which results in increased expression of CCNA1 mRNA (PMID 35811015)
- [S-(1,2-dichlorovinyl)cysteine affects the susceptibility to Lipopolysaccharides] which results in increased expression of CCNB3 mRNA (PMID 35811015)
- [S-(1,2-dichlorovinyl)cysteine affects the susceptibility to Lipopolysaccharides] which results in increased expression of CCND2 mRNA (PMID 35811015)
- [S-(1,2-dichlorovinyl)cysteine affects the susceptibility to Lipopolysaccharides] which results in increased expression of CCNE2 mRNA (PMID 35811015)
- [S-(1,2-dichlorovinyl)cysteine affects the susceptibility to Lipopolysaccharides] which results in increased expression of CCNO mRNA (PMID 35811015)
- [S-(1,2-dichlorovinyl)cysteine co-treated with Lipopolysaccharides] results in increased expression of CCR10 mRNA (PMID 35811015)
- [S-(1,2-dichlorovinyl)cysteine affects the susceptibility to Lipopolysaccharides] which results in increased expression of CCR2 mRNA (PMID 35811015)
- [S-(1,2-dichlorovinyl)cysteine co-treated with Lipopolysaccharides] results in decreased expression of CCR2 mRNA (PMID 35811015)
- S-(1,2-dichlorovinyl)cysteine inhibits the reaction [Lipopolysaccharides results in increased expression of CCR4 mRNA] (PMID 35811015)
- [S-(1,2-dichlorovinyl)cysteine co-treated with Lipopolysaccharides] results in increased expression of CCR7 mRNA (PMID 35811015)
- S-(1,2-dichlorovinyl)cysteine inhibits the reaction [Lipopolysaccharides results in increased expression of CCR7 mRNA] (PMID 35811015)
- [S-(1,2-dichlorovinyl)cysteine co-treated with Lipopolysaccharides] results in decreased expression of CD101 mRNA (PMID 35811015)
- [S-(1,2-dichlorovinyl)cysteine affects the susceptibility to Lipopolysaccharides] which results in increased expression of CD14 mRNA (PMID 35811015)
- [S-(1,2-dichlorovinyl)cysteine co-treated with Lipopolysaccharides] results in decreased expression of CD14 mRNA (PMID 35811015)
- [S-(1,2-dichlorovinyl)cysteine affects the susceptibility to Lipopolysaccharides] which results in increased expression of CD180 mRNA (PMID 35811015)
- [S-(1,2-dichlorovinyl)cysteine co-treated with Lipopolysaccharides] results in decreased expression of CD180 mRNA (PMID 35811015)
- [S-(1,2-dichlorovinyl)cysteine affects the susceptibility to Lipopolysaccharides] which results in increased expression of CD19 mRNA (PMID 35811015)
- [S-(1,2-dichlorovinyl)cysteine co-treated with Lipopolysaccharides] results in decreased expression of CD1A mRNA (PMID 35811015)
- [S-(1,2-dichlorovinyl)cysteine affects the susceptibility to Lipopolysaccharides] which results in increased expression of CD1B mRNA (PMID 35811015)
- [S-(1,2-dichlorovinyl)cysteine co-treated with Lipopolysaccharides] results in decreased expression of CD1B mRNA (PMID 35811015)
- [S-(1,2-dichlorovinyl)cysteine co-treated with Lipopolysaccharides] results in decreased expression of CD1C mRNA (PMID 35811015)
- [S-(1,2-dichlorovinyl)cysteine affects the susceptibility to Lipopolysaccharides] which results in increased expression of CD1D mRNA (PMID 35811015)
- [S-(1,2-dichlorovinyl)cysteine co-treated with Lipopolysaccharides] results in decreased expression of CD1D mRNA (PMID 35811015)
- [S-(1,2-dichlorovinyl)cysteine affects the susceptibility to Lipopolysaccharides] which results in increased expression of CD1E mRNA (PMID 35811015)
- [S-(1,2-dichlorovinyl)cysteine co-treated with Lipopolysaccharides] results in decreased expression of CD1E mRNA (PMID 35811015)
- [S-(1,2-dichlorovinyl)cysteine co-treated with Lipopolysaccharides] results in decreased expression of CD209 mRNA (PMID 35811015)
- [S-(1,2-dichlorovinyl)cysteine affects the susceptibility to Lipopolysaccharides] which results in increased expression of CD244 mRNA (PMID 35811015)
- [S-(1,2-dichlorovinyl)cysteine co-treated with Lipopolysaccharides] results in increased expression of CD247 mRNA (PMID 35811015)
- [S-(1,2-dichlorovinyl)cysteine affects the susceptibility to Lipopolysaccharides] which results in increased expression of CD274 mRNA (PMID 35811015)
- [S-(1,2-dichlorovinyl)cysteine co-treated with Lipopolysaccharides] results in increased expression of CD274 mRNA (PMID 35811015)
- [S-(1,2-dichlorovinyl)cysteine affects the susceptibility to Lipopolysaccharides] which results in increased expression of CD28 mRNA (PMID 35811015)
- [S-(1,2-dichlorovinyl)cysteine co-treated with Lipopolysaccharides] results in decreased expression of CD28 mRNA (PMID 35811015)
- [S-(1,2-dichlorovinyl)cysteine affects the susceptibility to Lipopolysaccharides] which results in increased expression of CD300A mRNA (PMID 35811015)
- [S-(1,2-dichlorovinyl)cysteine co-treated with Lipopolysaccharides] results in decreased expression of CD300A mRNA (PMID 35811015)
- [S-(1,2-dichlorovinyl)cysteine affects the susceptibility to Lipopolysaccharides] which results in increased expression of CD300LB mRNA (PMID 35811015)
- [S-(1,2-dichlorovinyl)cysteine co-treated with Lipopolysaccharides] results in decreased expression of CD300LB mRNA (PMID 35811015)
- [S-(1,2-dichlorovinyl)cysteine affects the susceptibility to Lipopolysaccharides] which results in increased expression of CD300LF mRNA (PMID 35811015)
- [S-(1,2-dichlorovinyl)cysteine affects the susceptibility to Lipopolysaccharides] which results in increased expression of CD300LG mRNA (PMID 35811015)
- [S-(1,2-dichlorovinyl)cysteine affects the susceptibility to Lipopolysaccharides] which results in increased expression of CD38 mRNA (PMID 35811015)
- [S-(1,2-dichlorovinyl)cysteine affects the susceptibility to Lipopolysaccharides] which results in increased expression of CD3G mRNA (PMID 35811015)
- [S-(1,2-dichlorovinyl)cysteine co-treated with Lipopolysaccharides] results in decreased expression of CD3G mRNA (PMID 35811015)
- [S-(1,2-dichlorovinyl)cysteine affects the susceptibility to Lipopolysaccharides] which results in increased expression of CD40 mRNA (PMID 35811015)
- [S-(1,2-dichlorovinyl)cysteine co-treated with Lipopolysaccharides] results in increased expression of CD40 mRNA (PMID 35811015)
- [S-(1,2-dichlorovinyl)cysteine affects the susceptibility to Lipopolysaccharides] which results in increased expression of CD44 mRNA (PMID 35811015)
- [S-(1,2-dichlorovinyl)cysteine co-treated with Lipopolysaccharides] results in increased expression of CD44 mRNA (PMID 35811015)
- [S-(1,2-dichlorovinyl)cysteine affects the susceptibility to Lipopolysaccharides] which results in increased expression of CD44-AS1 mRNA (PMID 35811015)
- [S-(1,2-dichlorovinyl)cysteine co-treated with Lipopolysaccharides] results in increased expression of CD44-AS1 mRNA (PMID 35811015)
- [S-(1,2-dichlorovinyl)cysteine affects the susceptibility to Lipopolysaccharides] which results in increased expression of CD48 mRNA (PMID 35811015)
- [S-(1,2-dichlorovinyl)cysteine co-treated with Lipopolysaccharides] results in increased expression of CD48 mRNA (PMID 35811015)
- [S-(1,2-dichlorovinyl)cysteine affects the susceptibility to Lipopolysaccharides] which results in increased expression of CD5 mRNA (PMID 35811015)
- [S-(1,2-dichlorovinyl)cysteine affects the susceptibility to Lipopolysaccharides] which results in increased expression of CD5L mRNA (PMID 35811015)
- [S-(1,2-dichlorovinyl)cysteine affects the susceptibility to Lipopolysaccharides] which results in increased expression of CD6 mRNA (PMID 35811015)
- [S-(1,2-dichlorovinyl)cysteine co-treated with Lipopolysaccharides] results in decreased expression of CD6 mRNA (PMID 35811015)
- [S-(1,2-dichlorovinyl)cysteine affects the susceptibility to Lipopolysaccharides] which results in increased expression of CD69 mRNA (PMID 35811015)
- [S-(1,2-dichlorovinyl)cysteine co-treated with Lipopolysaccharides] results in decreased expression of CD69 mRNA (PMID 35811015)
- [S-(1,2-dichlorovinyl)cysteine co-treated with Lipopolysaccharides] results in increased expression of CD70 mRNA (PMID 35811015)
- S-(1,2-dichlorovinyl)cysteine inhibits the reaction [Lipopolysaccharides results in increased expression of CD70 mRNA] (PMID 35811015)
- [S-(1,2-dichlorovinyl)cysteine affects the susceptibility to Lipopolysaccharides] which results in increased expression of CD72 mRNA (PMID 35811015)
- S-(1,2-dichlorovinyl)cysteine inhibits the reaction [Lipopolysaccharides results in decreased expression of CD79B mRNA] (PMID 35811015)
- [S-(1,2-dichlorovinyl)cysteine affects the susceptibility to Lipopolysaccharides] which results in increased expression of CD80 mRNA (PMID 35811015)
- [S-(1,2-dichlorovinyl)cysteine co-treated with Lipopolysaccharides] results in increased expression of CD80 mRNA (PMID 35811015)
